cortexillin 1/2
KEGG ortholog K18620
Symbol: CTXA_B

## Functional classification
  KEGG Orthology (KO) > Brite Hierarchies > Protein families: signaling and cellular processes > Cytoskeleton proteins
  Cytoskeleton proteins > Eukaryotic cytoskeleton proteins > Actin filaments / Microfilaments > Actin-binding proteins > Cross-linking proteins

## References
  Faix J et al. Cortexillins, major determinants of cell shape and size, are actin-bundling proteins with a parallel coiled-coil tail. Cell 86:631-42 (1996) PMID:8752217
